RHEA:62272: 4 (R)-2-hydroxy-3-methylbutanoate + 4 L-leucine + 4 S-adenosyl-L-methionine + 8 ATP = bassianolide + 8 AMP + 4 S-adenosyl-L-homocysteine + 8 diphosphate + 8 H(+)

Participants:
- 4 x (R)-2-hydroxy-3-methylbutanoate [(R)-2-hydroxy-3-methylbutyrate]: CHEBI:145660; formula C5H9O3, charge -1; SMILES CC(C)[C@@H](O)C(=O)[O-]
- 4 x L-leucine [L-leucine zwitterion]: CHEBI:57427; formula C6H13NO2, charge 0; SMILES CC(C)C[C@H]([NH3+])C(=O)[O-]
- 4 x S-adenosyl-L-methionine [S-adenosyl-L-methionine zwitterion]: CHEBI:59789; formula C15H23N6O5S, charge 1; SMILES C[S+](CC[C@H]([NH3+])C(=O)[O-])C[C@H]1O[C@@H](n2cnc3c(N)ncnc32)[C@H](O)[C@@H]1O
- 8 x ATP [ATP(4−)]: CHEBI:30616; formula C10H12N5O13P3, charge -4; SMILES Nc1ncnc2c1ncn2[C@@H]1O[C@H](COP(=O)([O-])OP(=O)([O-])OP(=O)([O-])[O-])[C@@H](O)[C@H]1O
- bassianolide: CHEBI:145108; formula C48H84N4O12, charge 0; SMILES CC(C)C[C@H]1C(=O)O[C@H](C(C)C)C(=O)N(C)[C@@H](CC(C)C)C(=O)O[C@H](C(C)C)C(=O)N(C)[C@@H](CC(C)C)C(=O)O[C@H](C(C)C)C(=O)N(C)[C@@H](CC(C)C)C(=O)O[C@H](C(C)C)C(=O)N1C
- 8 x AMP [adenosine 5'-monophosphate(2−)]: CHEBI:456215; formula C10H12N5O7P, charge -2; SMILES Nc1ncnc2c1ncn2[C@@H]1O[C@H](COP(=O)([O-])[O-])[C@@H](O)[C@H]1O
- 8 x diphosphate [diphosphate(3−)]: CHEBI:33019; formula HO7P2, charge -3; SMILES O=P([O-])([O-])OP(=O)([O-])O
- 8 x H(+) [hydron]: CHEBI:15378; formula H, charge 1; SMILES [H+]
- 4 x S-adenosyl-L-homocysteine [S-adenosyl-L-homocysteine zwitterion]: CHEBI:57856; formula C14H20N6O5S, charge 0; SMILES Nc1ncnc2c1ncn2[C@@H]1O[C@H](CSCC[C@H]([NH3+])C(=O)[O-])[C@@H](O)[C@H]1O
Reaction SMILES (left to right): CC(C)[C@@H](O)C(=O)[O-].CC(C)[C@@H](O)C(=O)[O-].CC(C)[C@@H](O)C(=O)[O-].CC(C)[C@@H](O)C(=O)[O-].CC(C)C[C@H]([NH3+])C(=O)[O-].CC(C)C[C@H]([NH3+])C(=O)[O-].CC(C)C[C@H]([NH3+])C(=O)[O-].CC(C)C[C@H]([NH3+])C(=O)[O-].C[S+](CC[C@H]([NH3+])C(=O)[O-])C[C@H]1O[C@@H](N2C=NC3=C2N=CN=C3N)[C@H](O)[C@@H]1O.C[S+](CC[C@H]([NH3+])C(=O)[O-])C[C@H]1O[C@@H](N2C=NC3=C2N=CN=C3N)[C@H](O)[C@@H]1O.C[S+](CC[C@H]([NH3+])C(=O)[O-])C[C@H]1O[C@@H](N2C=NC3=C2N=CN=C3N)[C@H](O)[C@@H]1O.C[S+](CC[C@H]([NH3+])C(=O)[O-])C[C@H]1O[C@@H](N2C=NC3=C2N=CN=C3N)[C@H](O)[C@@H]1O.NC1=NC=NC2=C1N=CN2[C@@H]1O[C@H](COP(=O)([O-])OP(=O)([O-])OP(=O)([O-])[O-])[C@@H](O)[C@H]1O.NC1=NC=NC2=C1N=CN2[C@@H]1O[C@H](COP(=O)([O-])OP(=O)([O-])OP(=O)([O-])[O-])[C@@H](O)[C@H]1O.NC1=NC=NC2=C1N=CN2[C@@H]1O[C@H](COP(=O)([O-])OP(=O)([O-])OP(=O)([O-])[O-])[C@@H](O)[C@H]1O.NC1=NC=NC2=C1N=CN2[C@@H]1O[C@H](COP(=O)([O-])OP(=O)([O-])OP(=O)([O-])[O-])[C@@H](O)[C@H]1O.NC1=NC=NC2=C1N=CN2[C@@H]1O[C@H](COP(=O)([O-])OP(=O)([O-])OP(=O)([O-])[O-])[C@@H](O)[C@H]1O.NC1=NC=NC2=C1N=CN2[C@@H]1O[C@H](COP(=O)([O-])OP(=O)([O-])OP(=O)([O-])[O-])[C@@H](O)[C@H]1O.NC1=NC=NC2=C1N=CN2[C@@H]1O[C@H](COP(=O)([O-])OP(=O)([O-])OP(=O)([O-])[O-])[C@@H](O)[C@H]1O.NC1=NC=NC2=C1N=CN2[C@@H]1O[C@H](COP(=O)([O-])OP(=O)([O-])OP(=O)([O-])[O-])[C@@H](O)[C@H]1O>>CC(C)C[C@H]1C(=O)O[C@H](C(C)C)C(=O)N(C)[C@@H](CC(C)C)C(=O)O[C@H](C(C)C)C(=O)N(C)[C@@H](CC(C)C)C(=O)O[C@H](C(C)C)C(=O)N(C)[C@@H](CC(C)C)C(=O)O[C@H](C(C)C)C(=O)N1C.NC1=NC=NC2=C1N=CN2[C@@H]1O[C@H](COP(=O)([O-])[O-])[C@@H](O)[C@H]1O.NC1=NC=NC2=C1N=CN2[C@@H]1O[C@H](COP(=O)([O-])[O-])[C@@H](O)[C@H]1O.NC1=NC=NC2=C1N=CN2[C@@H]1O[C@H](COP(=O)([O-])[O-])[C@@H](O)[C@H]1O.NC1=NC=NC2=C1N=CN2[C@@H]1O[C@H](COP(=O)([O-])[O-])[C@@H](O)[C@H]1O.NC1=NC=NC2=C1N=CN2[C@@H]1O[C@H](COP(=O)([O-])[O-])[C@@H](O)[C@H]1O.NC1=NC=NC2=C1N=CN2[C@@H]1O[C@H](COP(=O)([O-])[O-])[C@@H](O)[C@H]1O.NC1=NC=NC2=C1N=CN2[C@@H]1O[C@H](COP(=O)([O-])[O-])[C@@H](O)[C@H]1O.NC1=NC=NC2=C1N=CN2[C@@H]1O[C@H](COP(=O)([O-])[O-])[C@@H](O)[C@H]1O.NC1=NC=NC2=C1N=CN2[C@@H]1O[C@H](CSCC[C@H]([NH3+])C(=O)[O-])[C@@H](O)[C@H]1O.NC1=NC=NC2=C1N=CN2[C@@H]1O[C@H](CSCC[C@H]([NH3+])C(=O)[O-])[C@@H](O)[C@H]1O.NC1=NC=NC2=C1N=CN2[C@@H]1O[C@H](CSCC[C@H]([NH3+])C(=O)[O-])[C@@H](O)[C@H]1O.NC1=NC=NC2=C1N=CN2[C@@H]1O[C@H](CSCC[C@H]([NH3+])C(=O)[O-])[C@@H](O)[C@H]1O.O=P([O-])([O-])OP(=O)([O-])O.O=P([O-])([O-])OP(=O)([O-])O.O=P([O-])([O-])OP(=O)([O-])O.O=P([O-])([O-])OP(=O)([O-])O.O=P([O-])([O-])OP(=O)([O-])O.O=P([O-])([O-])OP(=O)([O-])O.O=P([O-])([O-])OP(=O)([O-])O.O=P([O-])([O-])OP(=O)([O-])O.[H+].[H+].[H+].[H+].[H+].[H+].[H+].[H+]
Status: approved, chemically balanced.
Comment: This reaction starts by the ligation of the substrates to the carrier domain of the NRPS (nonribosomal peptide synthetase) enzyme. The route followed in similar reactions, involves the activation of the substrate by adenylation, this is the reason the reaction includes ATP hydrolysis to AMP and diphosphate.

Enzymes curated in Swiss-Prot (1 proteins, 1 organisms):
- Beauveria bassiana (White muscardine disease fungus) (Tritirachium shiotae): BSLS, Bassianolide nonribosomal cyclodepsipeptide synthetase (D1FVF0; physiological direction left-to-right; experimental; PMID:23608474, PMID:23727842, PMID:29163920, PMID:31388353, PMID:31471217)

Literature: PMID:23727842, PMID:23608474, PMID:29163920, PMID:31388353
